Organism: Streptococcaceae
Source: RegPrecise 3
Regulator type: Transcription factor
Regulation mode: repressor
Genomes: Streptococcus pneumoniae TIGR4 (4 genes); Streptococcus uberis 0140J (4 genes); Streptococcus suis 05ZYH33 (5 genes); Streptococcus gordonii str. Challis substr. CH1 (4 genes)
Most common sites: AAAATGAAACGTTTCAAAAA, AAAATGAAACGTTTCAAATA, TTATTGAAACGTTTCACAAG

Regulated gene orthologs, most conserved first:
- bfrF (Fructooligosaccharides ABC transporter, permease protein 1): 4 of 4 genomes (SP_1798, SUB0304, SSU05_1340, SGO_1304)
- bfrG (Fructooligosaccharides ABC transporter, permease protein 2): 4 of 4 genomes (SP_1797, SUB0305, SSU05_1339, SGO_1303)
- bfrE (Fructooligosaccharides ABC transporter, substrate-binding protein): 4 of 4 genomes (SP_1796, SUB0306, SSU05_1338, SGO_1305)
- bfrA (Beta-fructosidases (EC 3.2.1.26)): 4 of 4 genomes (SP_1795, SUB0307, SSU05_1337, SGO_1302)
- bfrR (Fructooligosaccharides utilization transcriptional regulator BfrR, LacI family): 1 of 4 genomes (SSU05_1341)

Regulog: BfrR - Streptococcaceae
Biological process: Fructooligosaccharides utilization
Regulator family: LacI
